stejnulxin protein, Trimeresurus stejnegeri
Mus musculus, Comparative Toxicogenomics Database, MeSH C487488

Effects on cell and tissue processes:
- stejnulxin protein, Trimeresurus stejnegeri results in increased cell death, in Blood Platelets (PMID 34519865)
- stejnulxin protein, Trimeresurus stejnegeri results in increased phagocytosis, in RAW 264.7 Cells (PMID 34519865)
- stejnulxin protein, Trimeresurus stejnegeri results in increased phagocytosis, in Hepatocytes, Cell Line (PMID 34519865)
